# protein FRIGIDA-ESSENTIAL 1
KEGG ortholog K27809
Symbol: FES1

## Functional classification
  KEGG Orthology (KO) > Brite Hierarchies > Protein families: genetic information processing > Transcription factors
  Transcription factors > Eukaryotic type > Zinc finger > Cys3His zinc factors

## Genes in model organisms
  Arabidopsis thaliana (thale cress): FES1
  Oryza sativa japonica (Japanese rice): 4339210

## References
  Choi K et al. The FRIGIDA complex activates transcription of FLC, a strong flowering repressor in Arabidopsis, by recruiting chromatin modification factors. Plant Cell 23:289-303 (2011) PMID:21282526
  Schmitz RJ et al. FRIGIDA-ESSENTIAL 1 interacts genetically with FRIGIDA and FRIGIDA-LIKE 1 to promote the winter-annual habit of Arabidopsis thaliana. Development 132:5471-8 (2005) PMID:16291783
